SynGO synapse annotation of Rpl34
GO-CAM causal activity model. Organism: Mus musculus.
Rationale: 18/5/2018 Pim rule: NAS_CPLX_1 rationale: Ribosomes are present in the axonal compartment (Fig.1, RL22 used as marker protein using the RiboTag mouse line; electron and fluorescence microscopy) and protein translation is shown to occur in this compartment (PMID:27321671). RL34 is a generally accepted constituent of the ribosome. No functions of RL34 are known independent from the ribosomal complex. Inference to term "translation (GO:0006412)" occurs_in "presynapse (GO:0098793)" is trivial. C_ref CC: SynGO ID #1681 ("presynaptic ribosome") P_inf CC: SynGO ID #3185 P_inf CC additional: - Biesemann et al.(2014), PMID:24413018, TableS1, prep:synapse - Bayes et al.(2012), PMID:23071613, TableS1, prep:psd Complex membership: RL34 protein is a fixed member of the 60S ribosomal subunit complex. - Shown in crystal structure (PMID:28138070, see Fig.1, name: el34) - GO annotations to "structural constituent of ribosome (GO:0003735)" (ISO and IEA). Experimental description: "In-depth protein profiling of the postsynaptic density from mouse hippocampus using data-independent acquisition proteomics."

Annotated activities:
1. activity of Rpl34 [author statement without traceable support: PMID 25211037]
   part of: translation at presynapse [PMID 25211037]

Gene products: Rpl34